Relations of Homo sapiens PRMT3 in PathBank, through Pathway Commons
These relations were computed from reaction records, so a cited paper may support only one of the underlying steps.

PRMT3 catalyses a step that follows the step catalysed by MAT2A [PMID 9175157, 9642256, 10514445, 10644686, 10899106, 12163696 and 2 more]; MAT2B [PMID 9175157, 9642256, 10514445, 10644686, 10899106, 12163696 and 2 more].